One subsystem of Yilmaz2016 - Genome scale metabolic model - Caenorhabditis elegans (iCEL1273) (BioModels MODEL1604210000), a genome-scale metabolic model of Caenorhabditis elegans: 41 reactions and 35 genes.

1. L-Tyrosine:tRNA(Tyr) ligase (AMP-forming)
   ATP + tRNA(Tyr) + L-Tyrosine -> AMP + Diphosphate + L-Tyrosyl-tRNA(Tyr)  (cytosol)
   Genes: yars-1 [Y105E8A.19]

2. L-Tyrosine:tRNA(Tyr) ligase (AMP-forming)
   ATP + tRNA(Tyr) + L-Tyrosine -> AMP + Diphosphate + L-Tyrosyl-tRNA(Tyr)  (mitochondria)
   Genes: yars-1

3. L-Methionine:tRNAMet ligase (AMP-forming)
   ATP + L-Methionine + tRNA(Met) -> AMP + L-Methionyl-tRNA (Met) + Diphosphate  (cytosol)
   Genes: mars-1 or Y105E8A.20

4. L-Methionine:tRNAMet ligase (AMP-forming)
   ATP + L-Methionine + tRNA(Met) -> AMP + L-Methionyl-tRNA (Met) + Diphosphate  (mitochondria)
   Genes: Y105E8A.20

5. L-Serine:tRNA(Ser) ligase (AMP-forming)
   ATP + L-Serine + tRNA(Ser) -> AMP + Diphosphate + L-Seryl-tRNA(Ser)  (cytosol)
   Genes: sars-1

6. L-Serine:tRNA(Ser) ligase (AMP-forming)
   ATP + L-Serine + tRNA(Ser) -> AMP + Diphosphate + L-Seryl-tRNA(Ser)  (mitochondria)
   Genes: sars-2

7. L-serine:tRNASec ligase (AMP-forming)
   ATP + L-Serine + tRNA(Sec) -> AMP + Diphosphate + L-Seryl-tRNA(Sec)  (cytosol)
   Genes: sars-1

8. L-Aspartate:tRNA(Asp) ligase (AMP-forming)
   L-Aspartate + ATP + tRNA(Asp) -> AMP + L-Aspartyl-tRNA(Asp) + Diphosphate  (cytosol)
   Genes: dars-1

9. L-Aspartate:tRNA(Asp) ligase (AMP-forming)
   L-Aspartate + ATP + tRNA(Asp) -> AMP + L-Aspartyl-tRNA(Asp) + Diphosphate  (mitochondria)
   Genes: dars-2

10. glycine:tRNA(Gly) ligase (AMP-forming)
   ATP + Glycine + tRNA(Gly) -> AMP + Glycyl-tRNA(Gly) + Diphosphate  (cytosol)
   Genes: gars-1

11. glycine:tRNA(Gly) ligase (AMP-forming)
   ATP + Glycine + tRNA(Gly) -> AMP + Glycyl-tRNA(Gly) + Diphosphate  (mitochondria)
   Genes: gars-1

12. L-proline:tRNA(Pro) ligase (AMP-forming)
   ATP + L-Proline + tRNA(Pro) -> AMP + Diphosphate + L-Prolyl-tRNA(Pro)  (cytosol)
   Genes: pars-1

13. L-proline:tRNA(Pro) ligase (AMP-forming)
   ATP + L-Proline + tRNA(Pro) -> AMP + Diphosphate + L-Prolyl-tRNA(Pro)  (mitochondria)
   Genes: pars-2

14. L-Cysteine:tRNA(Cys) ligase (AMP-forming)
   ATP + L-Cysteine + tRNA(Cys) -> AMP + L-Cysteinyl-tRNA(Cys) + Diphosphate  (cytosol)
   Genes: cars-1

15. L-Cysteine:tRNA(Cys) ligase (AMP-forming)
   ATP + L-Cysteine + tRNA(Cys) -> AMP + L-Cysteinyl-tRNA(Cys) + Diphosphate  (mitochondria)
   Genes: cars-1

16. L-Glutamine:tRNA(Gln) ligase (AMP-forming)
   ATP + L-Glutamine + tRNA(Gln) -> AMP + L-Glutaminyl-tRNA(Gln) + Diphosphate  (cytosol)
   Genes: qars-1

17. L-Asparagine:tRNA(Asn) ligase (AMP-forming)
   L-Asparagine + ATP + tRNA(Asn) -> AMP + L-Asparaginyl-tRNA(Asn) + Diphosphate  (cytosol)
   Genes: nars-1

18. L-Asparagine:tRNA(Asn) ligase (AMP-forming)
   L-Asparagine + ATP + tRNA(Asn) -> AMP + L-Asparaginyl-tRNA(Asn) + Diphosphate  (mitochondria)
   Genes: nars-2

19. L-Arginine:tRNA(Arg) ligase (AMP-forming)
   L-Arginine + ATP + tRNA(Arg) -> AMP + L-Arginyl-tRNA(Arg) + Diphosphate  (cytosol)
   Genes: rars-1

20. L-Arginine:tRNA(Arg) ligase (AMP-forming)
   L-Arginine + ATP + tRNA(Arg) -> AMP + L-Arginyl-tRNA(Arg) + Diphosphate  (mitochondria)
   Genes: rars-2

21. L-Tryptophan -tRNA(Trp) ligase (AMP-forming)
   ATP + tRNA(Trp) + L-Tryptophan -> AMP + Diphosphate + L-Tryptophanyl-tRNA(Trp)  (cytosol)
   Genes: wars-1

22. L-Tryptophan -tRNA(Trp) ligase (AMP-forming)
   ATP + tRNA(Trp) + L-Tryptophan -> AMP + Diphosphate + L-Tryptophanyl-tRNA(Trp)  (mitochondria)
   Genes: prx-10

23. L-Phenylalanine:tRNA(Ala) ligase (AMP-forming)
   ATP + L-Phenylalanine + tRNA(Phe) -> AMP + L-Phenylalanyl-tRNA(Phe) + Diphosphate  (cytosol)
   Genes: fars-1 and fars-3

24. L-Phenylalanine:tRNA(Ala) ligase (AMP-forming)
   ATP + L-Phenylalanine + tRNA(Phe) -> AMP + L-Phenylalanyl-tRNA(Phe) + Diphosphate  (mitochondria)
   Genes: fars-2

25. L-Histidine:tRNA(His) ligase (AMP-forming)
   ATP + L-Histidine + tRNA(His) -> AMP + L-Histidyl-tRNA(His) + Diphosphate  (cytosol)
   Genes: hars-1

26. L-Histidine:tRNA(His) ligase (AMP-forming)
   ATP + L-Histidine + tRNA(His) -> AMP + L-Histidyl-tRNA(His) + Diphosphate  (mitochondria)
   Genes: hars-1

27. L-Threonine:tRNA(Thr) ligase (AMP-forming)
   ATP + L-Threonine + tRNA(Thr) -> AMP + Diphosphate + L-Threonyl-tRNA(Thr)  (cytosol)
   Genes: tars-1

28. L-Threonine:tRNA(Thr) ligase (AMP-forming)
   ATP + L-Threonine + tRNA(Thr) -> AMP + Diphosphate + L-Threonyl-tRNA(Thr)  (mitochondria)
   Genes: tars-1

29. L-Leucine:tRNA(Leu) ligase (AMP-forming)
   ATP + L-Leucine + tRNA(Leu) -> AMP + L-Leucyl-tRNA(Leu) + Diphosphate  (cytosol)
   Genes: lars-1

30. L-Leucine:tRNA(Leu) ligase (AMP-forming)
   ATP + L-Leucine + tRNA(Leu) -> AMP + L-Leucyl-tRNA(Leu) + Diphosphate  (mitochondria)
   Genes: lars-2

31. L-Isoleucine:tRNA(Ile) ligase (AMP-forming)
   ATP + L-Isoleucine + tRNA(Ile) -> AMP + L-Isoleucyl-tRNA(Ile) + Diphosphate  (cytosol)
   Genes: iars-1

32. L-Isoleucine:tRNA(Ile) ligase (AMP-forming)
   ATP + L-Isoleucine + tRNA(Ile) -> AMP + L-Isoleucyl-tRNA(Ile) + Diphosphate  (mitochondria)
   Genes: iars-2

33. L-Lysine:tRNALys ligase (AMP-forming)
   ATP + L-Lysine + tRNA(Lys) -> AMP + L-Lysine-tRNA (Lys) + Diphosphate  (cytosol)
   Genes: kars-1

34. L-Lysine:tRNALys ligase (AMP-forming)
   ATP + L-Lysine + tRNA(Lys) -> AMP + L-Lysine-tRNA (Lys) + Diphosphate  (mitochondria)
   Genes: kars-1

35. L-Alanine:tRNA(Ala) ligase (AMP-forming)
   L-Alanine + ATP + tRNA(Ala) -> L-Alanyl-tRNA(Ala) + AMP + Diphosphate  (cytosol)
   Genes: aars-2

36. L-Alanine:tRNA(Ala) ligase (AMP-forming)
   L-Alanine + ATP + tRNA(Ala) -> L-Alanyl-tRNA(Ala) + AMP + Diphosphate  (mitochondria)
   Genes: aars-1

37. L-Valine:tRNAVal ligase (AMP-forming)
   ATP + tRNA(Val) + L-Valine -> AMP + Diphosphate + L-Valyl-tRNA(Val)  (cytosol)
   Genes: glp-4 [vars-2]

38. L-Valine:tRNAVal ligase (AMP-forming)
   ATP + tRNA(Val) + L-Valine -> AMP + Diphosphate + L-Valyl-tRNA(Val)  (mitochondria)
   Genes: vars-1

39. Selenocysteine:tRNASec ligase (AMP-forming)
   ATP + Selenocysteine + tRNA(Sec) -> AMP + Diphosphate + L-Selenocysteinyl-tRNA(Sec)  (cytosol)
   Genes: sars-1

40. L-Glutamate:tRNA(Gln) ligase
   ATP + L-Glutamate + tRNA(Gln) -> AMP + L-Glutamyl-tRNA(Gln) + Diphosphate  (mitochondria)
   Genes: unknown gene

41. Glu-tRNA(Gln):L-glutamine amido-ligase
   ATP + L-Glutamine + L-Glutamyl-tRNA(Gln) + H2O <-> ADP + L-Glutaminyl-tRNA(Gln) + L-Glutamate + H+ + Phosphate  (mitochondria)
   Genes: C39B5.6 and Y66D12A.7 and Y41D4A.6

Subsystem: Aminoacyl-tRNA biosynthesis